Kinetic measurements of one enzymatic reaction
Bacillus cereus: sphingomyelin phosphodiesterase (EC 3.1.4.12).
  - forward direction; rate law Michaelis-Menten; pH 7.5, 37 °C; concentration(unknown compound) 4e-07 to 2.33e-06 mg/ml, Km(Palmitoyllysophosphatidylcholine) 0.000282 ± 4.4e-05 M, kcat/Km(Palmitoyllysophosphatidylcholine) 4.817e-08 ± 9.167e-09 M^-1 s^-1, kcat 1.357e-05 ± 1.467e-06 s^-1, concentration(Palmitoyllysophosphatidylcholine) 0.001 M
Bacillus cereus: sphingomyelin phosphodiesterase (EC 3.1.4.12), sph (P11889), sph (P09599), cerB (P33377). Source: Chromogenic assay for the activity of sphingomyelinase from Bacillus cereus and its application to the enzymatic hydrolysis of lysophospholipids (PMID 15516713).
  - forward direction; rate law Michaelis-Menten; pH 7.5, 37 °C; concentration(Palmitoyllysophosphatidylcholine) 0.001 M, concentration(unknown compound) 4e-07 to 2.33e-06 mg/ml, Km(Palmitoyllysophosphatidylcholine) 0.000642 ± 7.6e-05 M, kcat 1.253e-05 ± 1.35e-06 s^-1, kcat/Km(Palmitoyllysophosphatidylcholine) 1.95e-08 ± 3.167e-09 M^-1 s^-1
Bacillus cereus: sphingomyelin phosphodiesterase (EC 3.1.4.12), cerB (P33377), sph (P11889), sph (P09599). Source: Chromogenic assay for the activity of sphingomyelinase from Bacillus cereus and its application to the enzymatic hydrolysis of lysophospholipids (PMID 15516713).
  - forward direction; rate law Michaelis-Menten; pH 7.5, 37 °C; kcat 6.533e-06 ± 1.867e-06 s^-1, concentration(unknown compound) 4e-07 to 2.33e-06 mg/ml, concentration(Palmitoyllysophosphatidylcholine) 0.001 M, Km(Palmitoyllysophosphatidylcholine) 0.00111 ± 0.00033 M, kcat/Km(Palmitoyllysophosphatidylcholine) 5.867e-09 ± 2.4e-09 M^-1 s^-1
  - forward direction; rate law Michaelis-Menten; pH 7.5, 37 °C; concentration(unknown compound) 4e-07 to 2.33e-06 mg/ml, kcat/Km(Palmitoyllysophosphatidylcholine) 1.047e-08 ± 1.317e-09 M^-1 s^-1, concentration(Palmitoyllysophosphatidylcholine) 0.001 M, Km(Palmitoyllysophosphatidylcholine) 0.000782 ± 7.2e-05 M, kcat 8.183e-06 ± 7e-07 s^-1

Reaction: H2O + Palmitoyllysophosphatidylcholine <-> Choline phosphate + Monopalmitin (SABIO-RK)